a (3R)-hydroxyacyl-[ACP] (cpd43325) in ModelSEED biochemistry

Consumed in:
- a (3R)-hydroxyacyl-[ACP] <=> H2O + a (2E)-enoyl-[ACP] (rxn48808)
- NADP + a (3R)-hydroxyacyl-[ACP] <=> NADPH + H+ + 3-Oxoacyl-[acyl-carrier protein] (rxn49136)
- NAD + a (3R)-hydroxyacyl-[ACP] <=> NADH + H+ + 3-Oxoacyl-[acyl-carrier protein] (rxn49317)
- Ornithine + a (3R)-hydroxyacyl-[ACP] <=> H+ + ACP + a lyso-ornithine lipid (rxn49364)
- a UDP-3-O-[(3R)-3-hydroxyacyl]-alpha-D-glucosamine + a (3R)-hydroxyacyl-[ACP] <=> H+ + ACP + a UDP-2-N,3-O-bis[(3R)-3-hydroxyacyl]-alpha-D-glucosamine (rxn53579)
- UDP-N-acetylglucosamine + a (3R)-hydroxyacyl-[ACP] <=> ACP + a UDP-3-O-[(3R)-3-hydroxyacyl]-N-acetyl-alpha-D-glucosamine (rxn56402)
- UDP-2-acetamido-3-amino-2,3-dideoxy-alpha-D-glucopyranose + a (3R)-hydroxyacyl-[ACP] <=> H+ + ACP + a UDP-2-acetamido-3-{[(3R)-3-hydroxyacyl]amino}-2,3-dideoxy-alpha-D-glucopyranose (rxn56720)